PdxW2 - Burkholderia
Burkholderia, RegPrecise 3

Biological process: Pyridoxine/pyridoxal homeostasis
Effector: Pyridoxal-5-phosphate
Regulator family: GntR/MocR
Regulator type: Transcription factor
Genomes: Burkholderia mallei ATCC 23344 (1 genes); Burkholderia pseudomallei K96243 (1 genes); Burkholderia cepacia AMMD (1 genes); Burkholderia phymatum STM815 (1 genes); Burkholderia sp. 383 (1 genes); Burkholderia glumae BGR1 (1 genes)
Most common sites: TCCGGTTC-(16)-ACTGGTTC-(8)-AAACCGGT, TCTGGTCT-(16)-ACCGGCTC-(8)-AAACCAGT, TCTGGTTC-(16)-ACTGGATC-(8)-AAACCAGT, TCTGGCCT-(16)-ACTGGCCC-(8)-AAGCCAGA

Regulated gene orthologs, most conserved first:
- pdxO2 (Pyridoxamine 5'-phosphate oxidase-related, FMN-binding): 6 of 6 genomes (BMA3062, BPSL1309, Bamb_4616, Bphy_5850, Bcep18194_B0396, bglu_2g19630)
